Relations of Homo sapiens PIH1D2 in Comparative Toxicogenomics Database, through Pathway Commons

PIH1D2 is affected by 4,4'-sulfonyldiphenol [PMID 34831106]; all-trans-retinoic acid [PMID 33167477]; benzo[a]pyrene [PMID 30157460]; cisplatin [PMID 27392435]; methyl methanesulfonate [PMID 23649840]; sunitinib [PMID 31533062]; trichostatin A [PMID 28542535]; vorinostat [PMID 27188386].